Regulator: HES5
Type: protein
Organism: Homo sapiens
Identifier: Q5TA89
Protein name: Transcription factor HES-5

Targets:
1. HES5 represses the expression of ASCL1 by transcriptional regulation (indirect). PMID 30030829
2. HES5 represses the expression of ATOH1 by transcriptional regulation (indirect). PMID 30030829
3. HES5 represses the expression of NEUROG1 by transcriptional regulation (indirect). PMID 30030829
4. HES5 represses the expression of NEUROG2 by transcriptional regulation (indirect). PMID 30030829